Protoheme biosynthesis in Thermus thermophilus (strain ATCC BAA-163 / DSM 7039 / HB27)

Class: Porphyrin-containing compound metabolism

Member: Coproheme decarboxylase, gene chdC (TT_C1352), UniProt Q72HY0, EC 1.3.98.5
  Fe-coproporphyrin III + 2 H2O2 + 2 H(+) => heme b + 2 CO2 + 4 H2O [RHEA:56516]
  Fe-coproporphyrin III + H2O2 + H(+) => harderoheme III + CO2 + 2 H2O [RHEA:57940]
  harderoheme III + H2O2 + H(+) => heme b + CO2 + 2 H2O [RHEA:57944]
  Cofactors: Fe-coproporphyrin III
  Evidence for the pathway: by sequence model

Sub-pathway: protoheme from protoporphyrin-IX
Step 1 of 1: Ferrochelatase, gene hemH (TT_C0231), UniProt Q72L32, EC 4.98.1.1
  heme b + 2 H(+) = protoporphyrin IX + Fe(2+) [RHEA:22584]
  Location: Cytoplasm
  Evidence for the pathway: by sequence model
